Organism: Mus musculus

Receptors in cell-cell communication lists:
- Epor (Erythropoietin receptor): listed by Baccin 2020, OmniPath ligrecextra; secreted ligand; curators' verdict: incorrect; PMID 10374881
- F2r (Proteinase-activated receptor 1): listed by CellChatDB v2; KLK signalling; secreted signaling; PMID 35102281, 33543017
- Ngfr (Tumor necrosis factor receptor superfamily member 16): listed by OmniPath ligrecextra

Ligand: Klk1
Protein name: Kallikrein-1